ANKRD18EP (Homo sapiens): relations recorded in Comparative Toxicogenomics Database

ANKRD18EP is affected by aristolochic acid A [PMID 33212167].